Isoprenoid Biosynthesis in Methanococcus maripaludis
Subsystem of Richards2016 - Genome-scale metabolic reconstruction of Methanococcus maripaludis (iMR539) (BioModels BIOMD0000001099), a genome-scale metabolic model of Methanococcus maripaludis. It holds 8 reactions and 7 genes.

- Acetyl-CoA + H2O + Acetoacetyl-CoA => H+ + CoA + HMG-CoA in the cytosol. (S)-3-Hydroxy-3-methylglutaryl-CoA acetoacetyl-CoA-lyase (EC 2.3.3.10, 4.1.3.5), encoded by MMP1211.
- 2 H+ + 2 NADPH + HMG-CoA => CoA + 2 NADP + Mevalonic acid in the cytosol. (R)-Mevalonate:NADP+ oxidoreductase (CoA acylating) (EC 1.1.1.34), encoded by MMP0087.
- ATP + Mevalonic acid <=> ADP + 5-phosphomevalonate in the cytosol. ATP:(R)-mevalonate 5-phosphotransferase (EC 2.7.1.36), encoded by MMP1335.
- 5-phosphomevalonate <=> CO2 + Isopentenyl phosphate in the cytosol. 5-diphosphomevalonate carboxylase (EC 4.1.1.33), no gene assigned.
- Phosphate + Isopentenyl phosphate <=> Isopentenyldiphosphate in the cytosol. Isopentenyl phosphate kinase, encoded by MMP1645.
- Isopentenyldiphosphate <=> DMAPP in the cytosol. Isopentenyl-diphosphate delta3-delta2-isomerase (EC 5.3.3.2), encoded by MMP0043.
- Isopentenyldiphosphate + Farnesyldiphosphate => PPi + trans,trans,cis-Geranylgeranyl diphosphate in the cytosol. Farnesyl diphosphate:Isopentenyl diphosphate farnesyl transferase (EC 2.5.1.-), encoded by MMP1345.
- H+ + NADH + Glycerone-phosphate <=> NAD + Glycerol-3-phosphate in the cytosol. sn-Glycerol-3-phosphate:NAD+ 2-oxidoreductase (EC 1.1.1.8, 1.1.1.94, 1.1.1.261), encoded by MMP0225.